nod1 (ZFIN:ZDB-GENE-071116-9)
GO-CAM causal activity model. Organism: Danio rerio.

Annotated activities:
- nod1 has CARD domain binding [PMID 26079944]
- nod1 acts causally upstream of or within hatching behavior [PMID 28592872]
- nod1 acts causally upstream of or within defense response to bacterium [PMID 21729873]
- nod1 acts causally upstream of or within response to peptidoglycan [PMID 25137227]
- nod1 has oligopeptide binding [PMID 25137227]